Reduced, PTGS2 function leads to Decreased, angiogenesis
Key event relationship 1541, AOP-Wiki
Upstream event: Reduced, PTGS2 function
Downstream event: Decreased, angiogenesis

Part of:
- NSAID induced PTGS2 inactivation to gastric ulcer (AOP 228)